OR2T10 (olfactory receptor, family 2, subfamily T, member 10)
Signalling relations curated in SPIKE. Organism: Homo sapiens.

Member of: Olfactory receptors-F2 (family)